Organism: Mammalia
Source: CORUM 5.0

Subunits:
HOXB1
Pbx1
Pknox1

Complex: HOXB1-Pbx1-Pknox1 complex